Positive regulatory pathways of PD-L1 mediated by other posttranslational modifications
Emerging therapeutic frontiers in cancer: insights into posttranslational modifications of PD-1/PD-L1 and regulatory pathways. Rong Wang, et al. Exp Hematol Oncol. 2024;13(NA). PMC11040904, F6

Positive regulatory pathways of PD-L1 mediated by other posttranslational modifications. a PDIA5 appears to exert a negative regulatory effect on PD-L1, while ERO1-a enhances PD-L1 expression by facilitating the proper formation of disulfide bonds in PD-L1. ERO1-α additionally upregulates HIF-1a protein, resulting in increased PD-L1 mRNA and protein levels. b S-palmitoylation occurs within the Golgi apparatus. ZDHHC9, DHHC3, DHHC5, and FASN have been identified as promoters of PD-L1 palmitoylation and thereby contribute to the stabilization of the PD-L1 protein. Conversely, DHA inhibits FASN, thereby suppressing the palmitoylation of PD-L1. c STAT5, which promotes glycolysis, leads to lactic acid accumulation, subsequently facilitating E3BP nuclear translocation and histone lactylation, culminating in the induction of PD-L1 transcription. d HDAC2 facilitates nuclear translocation through PD-L1 deacetylation, whereas p300 promotes acetylation, enhancing its interaction with TRAPPC4 and facilitating PD-L1 recycling to the membrane. e PDGF/ARF6/AMAP1 enhances the recycling of PD-L1 to the membrane by augmenting the ADP-ribosylation of PD-L1. The black arrows denote positive regulation, while the red arrows signify negative regulation

Automatic matches of the figure's words to Homo sapiens gene names (unchecked): PDIA5, ARF6, APC, FASN, ZDHHC3, ZDHHC9, EGF, HDAC2
